Ortholog: D-ribitol-5-phosphate cytidylyltransferase
KEGG ortholog K21030
Symbol: tarI
EC: 2.7.7.40

[Reactions catalysed]
- CTP + D-Ribitol 5-phosphate <=> Diphosphate + CDP-ribitol (R02921)

[Pathways]
- Pentose and glucuronate interconversions (map00040)
- Metabolic pathways (map01100)

[Functional classification]
- Enzymes > 2. Transferases > 2.7  Transferring phosphorus-containing groups > 2.7.7  Nucleotidyltransferases > 2.7.7.40  D-ribitol-5-phosphate cytidylyltransferase

[Cross-references]
- COG: COG1211
- GO: 0047349

[References]
- Baur S et al. Synthesis of CDP-activated ribitol for teichoic acid precursors in Streptococcus pneumoniae. J Bacteriol 191:1200-10 (2009) doi:10.1128/JB.01120-08
